# Lipf, lipase, gastric (Rattus norvegicus)

Lipid-related gene in the LIPID MAPS Proteome Database (LMP012644). Gene ID 50682. UniProt P04634.

Synonyms: Rnlp; RNLIP;
Map Location: 1q52
EC Number: 3.1.1.3
Summary: gastric enzyme; metabolizes lipids and triacylglycerols; may be auxiliary enzyme for fat digestion and absorption [RGD, Feb 2006]
Catalytic Activity: Triacylglycerol + H(2)O = diacylglycerol + a carboxylate.
Similarity: Belongs to the AB hydrolase superfamily. Lipase family
Subcellular Location: Secreted.
Tissue Specificity: Secreted by the serous (von Ebner's) glands at the back of the rat tongue.
KEGG pathways: Acylglycerol degradation; Fat digestion and absorption; Glycerolipid metabolism; Metabolic pathways
GO function: lipase activity (TAS); malate dehydrogenase activity (IDA); triglyceride lipase activity (IEA)
GO process: digestion (TAS); lipid catabolic process (IEA); malate metabolic process (IDA); oxidation-reduction process (IDA)
GO component: extracellular region (IEA); mitochondrion (IDA)
Domains: Alpha/Beta hydrolase fold; Alpha/beta hydrolase fold-1; Lipase, eukaryotic; Partial AB-hydrolase lipase domain